Comparative Transcriptional Profiling of 3 Murine Models of SLE Nephritis Reveals Both Unique and Shared Regulatory Networks
Comparative Transcriptional Profiling of 3 Murine Models of SLE Nephritis Reveals Both Unique and Shared Regulatory Networks. Ramalingam Bethunaickan, et al. PLoS One. 2013;8(10):e77489. PMC3805607, Figure 2

263 human gene orthologs were regulated in the same direction in the nephritic vs. prenephritic kidneys in NZB/W, NZM2410 and NZW/BXSB. The picture shows the 204 genes that were co-cited in PubMed abstracts in the same sentence. Orange represents the genes that are upregulated and green represents the genes that are downregulated in nephritic compared to prenephritic mice.

Candidate Homo sapiens genes, from OCR of the figure and alias matching: DOCK10, CTSD, MTHFD2, LITAF, FLNA, ASNS, RHOB, ASPA, TYROBP, CCL2, SHMT2, LSP1, TGFB1, CLDN4, TAGLN, PRKCE, PARP2, RELB, F2R, PYCARD, PLEK, ACADS, HLA-C, TLR2, DOCK2, PLD4, RRAS, ABAT, STAT3, OSMR, CTSC, HCK, MCCC1, SARDH
